# Infigratinib (USAN/INN)
KEGG drug D11589

[Properties]
Formula: C26H31Cl2N7O3
Exact mass: 559.1865
Mol weight: 560.47

[Efficacy]
Antineoplastic, Angiogenesis inhibitor

[Targets]
FGFR1 (CD331)
FGFR2 (CD332)
FGFR3 (CD333)

[Pathways of the targets]
MAPK signaling pathway (hsa04010)
Pathways in cancer (hsa05200)

[Class]
Antineoplastic
DG01918  Tyrosine kinase inhibitor
DG01917  Receptor tyrosine kinase inhibitor
DG03208  FGFR inhibitor

[Classification]
Anatomical Therapeutic Chemical (ATC) classification > L ANTINEOPLASTIC AND IMMUNOMODULATING AGENTS > L01 ANTINEOPLASTIC AGENTS > L01E PROTEIN KINASE INHIBITORS > L01EN Fibroblast growth factor receptor (FGFR) tyrosine kinase inhibitors > L01EN03 Infigratinib
Drug groups > Antineoplastic > DG01918  Tyrosine kinase inhibitor > DG01917  Receptor tyrosine kinase inhibitor > DG03208  FGFR inhibitor > DG03062  Infigratinib
Target-based classification of drugs > Protein kinases > Receptor tyrosine kinases (RTK) > FGFR family > FGFR1 (CD331)
Target-based classification of drugs > Protein kinases > Receptor tyrosine kinases (RTK) > FGFR family > FGFR2 (CD332)
Target-based classification of drugs > Protein kinases > Receptor tyrosine kinases (RTK) > FGFR family > FGFR3 (CD333)

[Comment]
ATC code: L01EN03
Chemical structure group: DG03062

[Cross-references]
CAS: 872511-34-7
PubChem: 405226456
PDB-CCD: 07J[PDBj]
